Pathway figure: Schematic diagram illustrates the biomechanism of CTGF‐regulated Cx43 in chondrocytes
Paper: CTGF facilitates cell‐cell communication in chondrocytes via PI3K/Akt signalling pathway. Zuping Wu, et al. Cell Prolif. 2021 Mar;54(3):e13001. PMC7941231, F6

Caption: Schematic diagram illustrates the biomechanism of CTGF‐regulated Cx43 in chondrocytes. In brief, CTGF induced the PI3K/Akt signalling pathway to promote the expression of Cx43 and facilitate the gap junction formation
